Organism: Homo sapiens
Source: OmniPath curated transcription factor targets

Targets, with the resources that list them (1):
- SFTPB (surfactant protein B): CollecTRI, TRRUST; PMID 11274148

Transcription factor: MYBBP1A (MYB binding protein 1a)
